CAMK2G
Organism: Homo sapiens
Identifier: Q13555
Protein name: Calcium/calmodulin-dependent protein kinase type II subunit gamma

Regulation collected from pathway and interaction resources:
- CAMK2G (Calcium/calmodulin-dependent protein kinase type II subunit gamma) acts on CAMK2G [DIP, HINT, HPRD, Kinexus, PhosphoSite, dbPTM, iPTMnet; PMID 20668654, 12482967, 8449910, 18691976, 7654190, 16690701, 17081983, 18669648, 19369195]
- CALM3 (Calmodulin-3) activates CAMK2G [DIP, HINT, KEGG-MEDICUS, Wang; PMID 20668654, 10860555, 33961781, 35271311]
- CAMK2B (Calcium/calmodulin-dependent protein kinase type II subunit beta) acts on CAMK2G [HINT, HuRI, PhosphoSite; PMID 32707033, 33961781, 23289753]
- CALM1 (Calmodulin-1) activates CAMK2G [BioGRID, DIP, HPRD, KEGG-MEDICUS, Wang; PMID 10860555, 20668654]
- CALM2 (Calmodulin-2) activates CAMK2G [DIP, KEGG-MEDICUS, Wang; PMID 20668654]
- CTDSPL (CTD small phosphatase-like protein) acts on CAMK2G [DEPOD; PMID 18338982]
- PPP1CA (Serine/threonine-protein phosphatase PP1-alpha catalytic subunit) acts on CAMK2G [DEPOD; PMID 18338982]
- PPP1CB (Serine/threonine-protein phosphatase PP1-beta catalytic subunit) acts on CAMK2G [DEPOD; PMID 18338982]
- PPP1CC (Serine/threonine-protein phosphatase PP1-gamma catalytic subunit) acts on CAMK2G [DEPOD; PMID 18338982]
- PPP2CA (Serine/threonine-protein phosphatase 2A catalytic subunit alpha isoform) acts on CAMK2G [DEPOD; PMID 18338982]
- PPP2CB (Serine/threonine-protein phosphatase 2A catalytic subunit beta isoform) acts on CAMK2G [DEPOD; PMID 18338982]
- Signalling regulators without a cited paper, each activates CAMK2G: CALML3, CALML5, CALML6, IFNG, IFNGR1, JAK1, JAK2 [Wang]
- STAT6 (Signal transducer and activator of transcription 6) regulates transcription of CAMK2G [PAZAR; PMID 21828071]
- hsa-miR-219 targets the mRNA of CAMK2G [miRTarBase; PMID 19196972]
- Small molecules without a cited paper, each acts on CAMK2G: 123631, 5328940 [CancerDrugsDB]
- Phosphorylation at Ser280 by CAMK2G [KEA, PhosphoSite; PMID 7654190]
- Phosphorylation at Thr287 by CAMK2B [PhosphoSite]
- Phosphorylation at Ser319 by CAMK2G [HPRD, KEA, PhosphoSite, phosphoELM; PMID 18691976]
- Binding partners, no direction known: CAMK2A [HINT, HuRI; PMID 25852190, 32707033, 33961781]; CAMK2D [DIP, HINT, HuRI, IntAct; PMID 20668654, 32707033, 33961781, 35271311]

Intercellular roles and location: intracellular, receptor, transmembrane, transmembrane predicted
NetPath pathways: Transforming growth factor beta (TGF-beta) receptor